lychnose and isolychnose biosynthesis

Organisms with evidence: Cerastium arvense, Stellaria media
Source: PlantCyc 17.0

Identifier: PWY-6524
Pathway class: Glycan Pathways; Oligosaccharide Biosynthesis
Expected taxonomic range: Caryophyllaceae
References: PMID 20452631, 16997290

Summary:
Caryophyllaceae plants accumulate lychnose and isolychnose as reserve carbohydrates and they are found in all parts of the plant including seeds. In Cerastium arvense, lychnose and isolychnose accumulate during late fall with maximum accumulation being reached in winter. The accumulation of these reserve carbohydrates is entirely under the control of the temperature regime. Photoperiodicity also seems to play a role in the type of oligosaccharide accumulation, short day plants accumulate succrose, however, long day plants accumulate lychnose. EC: 2.4.1.166 has been attributed to this conversion in the study conducted by. From subsequent studies [PMID 20452631] it is not clear if this reaction is indeed the one being elaborated by. There is no mention of EC: 2.4.1.166 in the later study too [PMID 20452631]. Therefore this pathway depicts the reaction as shown in these two later publications. lychnose (alpha-D-Gal-(1-->6)-alpha-D-Glc-(1-->2)-beta-D-Fru-(1-->1)-alpha-D-Gal) was isolated from Stellaria media and characterized by NMR spectroscopy [PMID 16997290]. By partial purification it was demonstrated that a discrete lychnose synthase is present in Stellaria media which catalyzes the conversion of raffinose to lychnose [PMID 20452631].

Reaction steps:
1. UDP-α-D-galactose + myo-inositol => H+ + galactinol + UDP (EC 2.4.1.123; 2.4.1.123-RXN)
   enzyme: galactinol synthase [Arabidopsis thaliana], encoded by GolS1 (AT2G47180); evidence: PMID 15466240, 11846875, 18502973. Note: GolS1 is a galactinol synthase. When, the GolS1 gene was heterologously expressed in E. coli as a GST-fusion protein, the purified GST-fusion protein was shown to catalyze the synthesis of galactinol from myo-inositol and UDP-galactose. The same activity was observed when GolS1 was overexpressed in Arabidopsis plants. GolS1 transcript levels rise in response to methyl viologen, an oxidative damage-inducing agent. Plants over-expressing GolS1 have increased tolerance to salt, chilling, and high-light stress.
   enzyme: galactinol synthase [Ajuga reptans], encoded by GolS-1; evidence: PMID 10758476
   enzyme: galactinol synthase [Arabidopsis thaliana], encoded by GolS2 (AT1G56600); evidence: PMID 11846875, 18502973. Note: GolS2 is a galactinol synthase. When, the GolS2 gene was heterologously expressed in E. coli as a GST-fusion protein, the purified GST-fusion protein was shown to catalyze the synthesis of galactinol from myo-inositol and UDP-galactose. The same activity was observed when GolS2 was overexpressed in Arabidopsis plants. GolS2 transcript levels rise in response to methyl viologen, an oxidative damage-inducing agent. Plants over-expressing GolS2 have increased tolerance to salt, chilling, and high-light stress.
   enzyme: galactinol synthase [Fagopyrum esculentum], encoded by GolS-2; activated by Mn2+. Note: A gene encoding for a protein with fagopyritol synthase activity was isolated from a cDNA library of buckwheat developing seeds harvested 20­25 days after pollination. The cloning of the gene was based on sequence similarities to galactinol synthases. Unlike the gene product of the other fagopyritol synthase gene isolated through this procedure (GolS-1), the enzyme was shown to catalyze the formation of both fagopyritol B1 and fagopyritol A1 in the presence of UDP-α-D-galactose (galactosyl donor) and 1D-chiro-inositol (galactosyl acceptor). The enzyme was also shown to be able to catalyze the formation of galactinol when myo-inositol was used as galactosyl acceptor. The enzyme requires 5 mM MnCl2 for optimum activity and was inactive in its absence. 1D-chiro-inositol and scyllo-inositol were also able to act as galactosyl acceptors although the nature of the product form was not assessed (only one was formed). No activity was detected in the presence of O-methylinositols as galactosyl acceptors and UDP-galactose as galactosyl donor. Moreover, the enzyme did not form stachyose or any higher order fagopyritols (A2, B2 etc).
   enzyme: galactinol synthase [Phaseolus vulgaris], gene not recorded; activated by Mn2+, L-dithiothreitol; evidence: PMID 7480343. Note: A galactinol synthase (GS) was purified 1591-fold from the cotyledons of kidney beans (Phaseolus vulgaris). The enzyme was shown to catalyze the transfer of the galactosyl moiety of UDP-α-D-galactose to myo-inositol, leading to the formation of galactinol. Mn2+ and DTT are absolutely required for activity of the enzyme in vitro.
   enzyme: galactinol synthase [Fagopyrum esculentum], encoded by GolS-1; activated by Mn2+. Note: A gene encoding for a protein with fagopyritol synthase activity was isolated from a cDNA library of buckwheat developing seeds harvested 20­25 days after pollination. The cloning of the gene was based on sequence similarities to galactinol synthases. The enzyme was shown to catalyze the formation of fagopyritol B1 in the presence of UDP-α-D-galactose (galactosyl donor) and 1D-chiro-inositol (galactosyl acceptor). The enzyme was also shown to be able to catalyze the formation of galactinol when myo-inositol was used as galactosyl acceptor. The enzyme requires 5 mM MnCl2 for optimum activity and was inactive in its absence. 1D-chiro-inositol and scyllo-inositol were also able to act as galactosyl acceptors although the nature of the product form was not assessed (only one was formed). No activity was detected in the presence of O-methylinositols as galactosyl acceptors and UDP-galactose as galactosyl donor. Moreover, the enzyme did not form raffinose, stachyose or any other fagopyritols.
   enzyme: galactinol synthase [Glycine max], encoded by GolS. Note: An enzyme with galactinol synthase (GS) activity was cloned from Glycine max and recombinantly expressed in Escherichia coli. The enzyme was shown to catalyze the transfer of the galactosyl moiety of UDP-D-galactose to myo-inositol, leading to the formation of galactinol. The enzyme was also shown to catalyze the formation of fagopyritol B1 when 1D-chiro-inositol was used as galactosyl acceptor molecule. galactinol could not be used as galactosyl donor. Moreover, in the presence of UDP-galactose, the enzyme could also use 1L-chiro-inositol and scyllo-inositol instead of myo-inositol, but failed to use epi-inositol and several O-methylated cyclitols (such as D-pinitol, D-ononitol, sequoyitol, etc).
   enzyme: galactinol synthase [Arabidopsis thaliana], encoded by GolS3 (AT1G09350); evidence: PMID 11846875. Note: This gene was heterologously expressed in E. coli as a GST-fusion protein. The purified GST-fusion protein was shown to catalyze the synthesis of galactinol from myo-inositol and UDP-galactose.
2. galactinol + sucrose => myo-inositol + raffinose (EC 2.4.1.82; 2.4.1.82-RXN)
   enzyme: raffinose synthase [Pisum sativum], encoded by RFS; inhibited by Ni2+, 1,5-dideoxy-1,5-imino-D-galactitol (competitive), myo-inositol (competitive); evidence: PMID 12244450. Note: A raffinose synthase (RFS) was partially purified from maturing seeds of pea (Pisum sativum); the gene encoding this protein was cloned and the protein expressed in a baculovirus expression system. The enzyme was tested both in its non-purified form (from the crude extract of baculovirus-infected insect cells) and in its partially-purified form: the same activity was demonstrated in both systems. The enzyme catalyzes the formation of raffinose from sucrose and galactinol. In addition to galactinol, the enzyme was able to use galactosylononitol; and sucrose could be replaced by D-ononitol or D-pinitol. In the latter case, the authors of the study did not specify whether the product of the reaction was galactopinitol A, galactopinitol B or a mixture of both. Raffinose itself could not be used as an acceptor.
   enzyme: raffinose synthase [Vicia faba], gene not recorded; inhibited by Mn2+, Hg2+, Al3+, Zn2+, Ag+; evidence: PMID 4774118. Note: A raffinose synthase (RFS) was purified 400-fold from maturing seeds of Vicia faba. The protein was shown to catalyze the transfer of the galactosyl moiety of galactinol to sucrose, leading to the formation of raffinose and myo-inositol. The chemical properties, inhibitors and substrate specificity of the enzyme were determined.
   enzyme: raffinose synthase [Arabidopsis thaliana], encoded by SIP1 (AT5G40390). Note: This protein has sequence similarities with other raffinose synthases (EC 3.4.1.82), however a mutant with a T-DNA insertion in the gene coding for this protein was shown to have its levels of verbascose decreased (along with mannitol and sucrose) whereas raffinose and stachyose levels were normal. This observation led the authors to speculate that the enzyme might, in fact, catalyze the formation of verbascose.
3. raffinose => isolychnose + sucrose (EC 2.4.1.166; RXN-15224)
   no enzyme is linked to this step in the database
4. raffinose => lychnose + sucrose (EC 2.4.1.166; RXN-11490)
   enzyme: lychnose synthase [Stellaria media], gene not recorded; evidence: PMID 20452631. Note: A crude enzyme extract from Stellaria media was shown to have the catalytic activity which resulted in the formation of the oligosacchiride lychnose. This lychnose synthase catalyzes the production of lychnose and sucrose from two raffinose molecules.
   follows step 2

Genes (8): GolS1, GolS-1, GolS2, GolS-2, GolS, GolS3, RFS, SIP1
